Pathway figure: Possible mechanism of GV causing DN
Paper: Perspectives of glycemic variability in diabetic neuropathy: a comprehensive review. Xiaochun Zhang, et al. Commun Biol. 2021;4:1366. PMC8651799, F1

Caption: The pathogenesis of DN is complex, and the possible mechanisms can be divided into oxidative stress, inflammatory reactions, etc. The possible mechanisms of GV causing CAN, DPN, and cognitive impairment are as follows: a GV increased ROS, which activated the NRLP3 inflammasome and inhibited autonomic ganglion synaptic transmission, thereby leading to CAN; b GV induces oxidative stress and inflammatory response by activating the NF-kB pathway or PKC, thereby causing DPN; c GV causes cognitive impairment by inhibiting Akt/GSK3β pathway to hyperphosphorylate Tau protein. GV glycemic variability, ROS reactive oxygen species, CAN cardiovascular autonomic neuropathy, DPN diabetic peripheral neuropathy.
